Organism: Ciona intestinalis (Transparent sea squirt) (Ascidia intestinalis)

Sub-pathway: S-methyl-5-thio-alpha-D-ribose 1-phosphate from S-methyl-5'-thioadenosine (phosphorylase route)
Step 1 of 1: S-methyl-5'-thioadenosine phosphorylase, UniProt F6X2V8, EC 2.4.2.28
  S-methyl-5'-thioadenosine + phosphate => 5-(methylsulfanyl)-alpha-D-ribose 1-phosphate + adenine [RHEA:11852]
  Location: Cytoplasm. Nucleus
  Evidence for the pathway: by sequence model

Sub-pathway: L-methionine from S-methyl-5-thio-alpha-D-ribose 1-phosphate
Step 5 of 6: Acireductone dioxygenase, UniProt F6W3G8, EC 1.13.11.54, 1.13.11.53
  1,2-dihydroxy-5-(methylsulfanyl)pent-1-en-3-one + O2 = 4-methylsulfanyl-2-oxobutanoate + formate + 2 H(+) [RHEA:24504]
  1,2-dihydroxy-5-(methylsulfanyl)pent-1-en-3-one + O2 = 3-(methylsulfanyl)propanoate + CO + formate + 2 H(+) [RHEA:14161]
  Cofactors: Fe(2+), Ni(2+)
  Location: Cytoplasm. Nucleus
  Evidence for the pathway: by sequence model

Pathway: L-methionine biosynthesis via salvage pathway (amino-acid biosynthesis) in Ciona intestinalis (Transparent sea squirt) (Ascidia intestinalis).
